MNXR160952: Phospholipase A2 (22:6(4Z,7Z,10Z,13Z,16Z,19Z)/18:1(9Z)) (phosphatidylethanolamine)

Reaction: 1-22:6(4Z,7Z,10Z,13Z,16Z,19Z)-2-lysophosphatidylethanolamine (MNXM1091658) + (9Z)-octadecenoate (MNXM1364393) = Phosphatidylethanolamine(22:6(4Z,7Z,10Z,13Z,16Z,19Z)/18:1(9Z)) (MNXM1093915) + H2O (WATER)
Not balanced or not checked.
Compounds:
- 1-22:6(4Z,7Z,10Z,13Z,16Z,19Z)-2-lysophosphatidylethanolamine (MNXM1091658; biggM:1agpe226)
- (9Z)-octadecenoate (MNXM1364393; chebi:30823), C18H33O2, charge -1, SMILES CCCCCCCC/C=C\CCCCCCCC(=O)[O-]
- Phosphatidylethanolamine(22:6(4Z,7Z,10Z,13Z,16Z,19Z)/18:1(9Z)) (MNXM1093915; biggM:pe226n31819Z)
- H2O (WATER; mnx:WATER), H2O, charge 0, SMILES [H]O[H]

The same reaction in each source database:
- BiGG PLA2PE_DHA_OLE_c (Phospholipase A2 (22:6(4Z,7Z,10Z,13Z,16Z,19Z)/18:1(9Z)) (phosphatidylethanolamine)): H+ + Octadecenoate (n-C18:1) + 1-22:6(4Z,7Z,10Z,13Z,16Z,19Z)-2-lysophosphatidylethanolamine = H2O H2O + Phosphatidylethanolamine(22:6(4Z,7Z,10Z,13Z,16Z,19Z)/18:1(9Z))
